DUMP biosynthesis in Anaeromyxobacter sp. (strain K)

Class: Pyrimidine metabolism

Sub-pathway: dUMP from dCTP (dUTP route)
Step 2 of 2: Deoxyuridine 5'-triphosphate nucleotidohydrolase, gene dut (AnaeK_1168), UniProt B4UHG6, EC 3.6.1.23
  dUTP + H2O = dUMP + diphosphate + H(+) [RHEA:10248]
  Cofactors: Mg(2+)
  Evidence for the pathway: by sequence model
